Curated chemical-gene interactions, Comparative Toxicogenomics Database
Organism: Mesocricetus auratus

Interactions in context:
- [the compound co-treated with GCG protein] results in increased secretion of INS1 protein (PMID 16837018)
- triphenyltin chloride inhibits the reaction [[the compound co-treated with GCG protein] results in increased secretion of INS1 protein] (PMID 16837018)
- [the compound co-treated with GIP protein] results in increased secretion of INS1 protein (PMID 16837018)
- triphenyltin chloride inhibits the reaction [[the compound co-treated with GIP protein] results in increased secretion of INS1 protein] (PMID 16837018)
- [8-(4-chloro-phenylthio)-2'-O-methyladenosine-3'-5'-cyclic monophosphate co-treated with the compound] results in increased secretion of INS1 protein (PMID 16837018)
- [Bucladesine co-treated with the compound] results in increased secretion of INS1 protein (PMID 16837018)
- [Colforsin co-treated with the compound] results in increased secretion of INS1 protein (PMID 16837018)
- [N(6)-benzoyl-cyclic AMP co-treated with the compound] results in increased secretion of INS1 protein (PMID 16837018)
- triphenyltin chloride inhibits the reaction [[8-(4-chloro-phenylthio)-2'-O-methyladenosine-3'-5'-cyclic monophosphate co-treated with the compound] results in increased secretion of INS1 protein] (PMID 16837018)
- triphenyltin chloride inhibits the reaction [[Bucladesine co-treated with the compound] results in increased secretion of INS1 protein] (PMID 16837018)
- triphenyltin chloride inhibits the reaction [[Colforsin co-treated with the compound] results in increased secretion of INS1 protein] (PMID 16837018)
- triphenyltin chloride inhibits the reaction [[N(6)-benzoyl-cyclic AMP co-treated with the compound] results in increased secretion of INS1 protein] (PMID 16837018)

Compound: Sodium (MeSH D012964)
